fhuE
Escherichia coli K-12 MG1655, RegulonDB 14.5

Location: 1159362-1161551, reverse strand
Promoter sequences: the transcription start is the capital letter

Genes in order:
1. fhuE (b1102): ferric coprogen/ferric rhodotorulic acid outer membrane transporter

Transcription units:
- fhuE, from promoter fhuEp, start -96 from fhuE, sequence gctgaaaagacattctctgtttggtttacatgacaaatatgaatgcgtatatttctcattTgcatttacaaacaaaattat; repressed by [2Fe-2S] cluster; ends at a mapped terminator. Weak evidence, PMID 2162465, 32571968.
